Organism: Homo sapiens
Source: CollecTRI2
Regulator class: DNA-binding transcription factor
Content: signed links from curated resources and from text mining of abstracts (ExTRI2); counts in brackets are statements of an increase or a decrease

Activated targets (6):
- ACTA2 (actin alpha 2, smooth muscle): Pavlidis2021 (0 up, 2 down); PMID 20511232
- CNN1 (calponin 1): Pavlidis2021; PMID 20511232
- ICAM1 (intercellular adhesion molecule 1): ExTRI2; PMID 33563757
- MYH11 (myosin heavy chain 11): Pavlidis2021 (0 up, 2 down); PMID 20511232
- NOS2 (nitric oxide synthase 2): ExTRI2 (2 up, 0 down); PMID 33563757
- TAGLN (transgelin): Pavlidis2021 (0 up, 2 down); PMID 20511232

Regulator: HMGXB4 (HMG-box containing 4)
